Reaction: indole carboxyl tetrahydro-thiazole (MNXM11863) + H(+) (MNXM1) + H2O (WATER) = S-indole-L-cysteine (MNXM11882)
Mass and charge balanced.
Compounds:
- indole carboxyl tetrahydro-thiazole (MNXM11863; seedM:cpd27290), C12H11N2O2S, charge -1, SMILES O=C([O-])C1CSC(C2=CNC3=CC=CC=C32)N1
- H(+) (MNXM1; mnx:PROTON), H, charge 1, SMILES [H+]
- H2O (WATER; mnx:WATER), H2O, charge 0, SMILES [H]O[H]
- S-indole-L-cysteine (MNXM11882; metacycM:INDOLE-HYDROXYMETHYL-S-CYSTEINE-ADDUCT), C12H14N2O3S, charge 0, SMILES [NH3+][C@@H](CSC(O)C1=CNC2=C1C=CC=C2)C(=O)[O-]

The same reaction in each source database:
- ModelSEED: indole-S-cysteine-adduct = H2O + indole carboxyl tetrahydro-thiazole

Names: RXN1F-14.c

Source identifiers: ModelSEED rxn26501
MetaNetX MNXR177780
